Organism: Homo sapiens

Regulation collected from pathway and interaction resources:
- RIPK2 (Receptor-interacting serine/threonine-protein kinase 2) acts on [this gene product] [BioGRID, DOMINO, DeathDomain, HINT, HPRD, InnateDB, IntAct, Macrophage, PhosphoPoint, SPIKE, Wang; PMID 11087742, 19592251, 15620648, 18775659, 19337385, 19464198, 22470564, 22665475, 16492792, 16552041, 16714539, 17054981, 19266573, 21931826, 22829933, 27812135, 19667203, 24790089, 35273242, 11894098]
- ERBIN (Erbin) inhibits [this gene product] [HINT, HPRD, InnateDB, IntAct, KEGG, Lit-BM-17, Macrophage, Wang; PMID 16203728, 16714539, 19266573, 30833792, 18684957, 19853919, 16714530]
- NLRC4 (NLR family CARD domain-containing protein 4) inhibits [this gene product] [DeathDomain, HPRD, InnateDB, Macrophage; PMID 11472070, 15107016]
- HSP90AA1 (Heat shock protein HSP 90-alpha) activates [this gene product] [SIGNOR; PMID 23019338]
- HSP90AB1 (Heat shock protein HSP 90-beta) activates [this gene product] [SIGNOR; PMID 23019338]
- HSPA1A (Heat shock 70 kDa protein 1A) activates [this gene product] [InnateDB, SIGNOR; PMID 24790089]
- HSPA1B (Heat shock 70 kDa protein 1B) activates [this gene product] [InnateDB, SIGNOR; PMID 24790089]
- Signalling regulators without a cited paper, each activates [this gene product]: CD86 [Wang]
- Signalling regulators without a cited paper, each inhibits [this gene product]: TMPO [KEGG]
- NFKB1 complex induces transcription of [this gene product] [ExTRI, TRRUST; PMID 12194982, 12671897, 20436512]
- NFKB1+NFKB2 complex induces transcription of [this gene product] [ExTRI, TRRUST; PMID 12194982, 12671897, 20436512]
- NFKB1+REL complex induces transcription of [this gene product] [ExTRI, TRRUST; PMID 12194982, 12671897, 20436512]
- NFKB1+RELA complex induces transcription of [this gene product] [ExTRI, TRRUST; PMID 12194982, 12671897, 20436512]
- NFKB1+RELB complex induces transcription of [this gene product] [ExTRI, TRRUST; PMID 12194982, 12671897, 20436512]
- NFKB2 complex induces transcription of [this gene product] [ExTRI, TRRUST; PMID 12194982, 12671897, 20436512]
- NFKB2+REL complex induces transcription of [this gene product] [ExTRI, TRRUST; PMID 12194982, 12671897, 20436512]
- NFKB2+RELA complex induces transcription of [this gene product] [ExTRI, TRRUST; PMID 12194982, 12671897, 20436512]
- NFKB2+RELB complex induces transcription of [this gene product] [ExTRI, TRRUST; PMID 12194982, 12671897, 20436512]
- REL complex induces transcription of [this gene product] [ExTRI, TRRUST; PMID 12194982, 12671897, 20436512]
- RELA complex induces transcription of [this gene product] [ExTRI, TRRUST; PMID 12194982, 12671897, 20436512]
- RELA+RELB complex induces transcription of [this gene product] [ExTRI, TRRUST; PMID 12194982, 12671897, 20436512]
- RELB complex induces transcription of [this gene product] [ExTRI, TRRUST; PMID 12194982, 12671897, 20436512]
- REL+RELA complex induces transcription of [this gene product] [ExTRI, TRRUST; PMID 12194982, 12671897, 20436512]
- REL+RELB complex induces transcription of [this gene product] [ExTRI, TRRUST; PMID 12194982, 12671897, 20436512]
- NFKB1 (Nuclear factor NF-kappa-B p105 subunit) induces transcription of [this gene product] [ExTRI, RegNetwork, TRED, TRRUST, DoRothEA confidence A; PMID 12194982, 12671897]
- RELA (Transcription factor p65) induces transcription of [this gene product] [ExTRI, HOCOMOCO, IntAct, JASPAR, DoRothEA confidence C; PMID 12194982, 18284470]
- AR (Androgen receptor) regulates transcription of [this gene product] [HTRIdb; PMID 20610535]
- FOXP3 (Forkhead box protein P3) regulates transcription of [this gene product] [HTRIdb; PMID 20554955]
- NR1I2 (Nuclear receptor subfamily 1 group I member 2) represses transcription of [this gene product] [TRRUST, DoRothEA confidence D; PMID 14688115]
- hsa-miR-122a;hsa-miR-122 targets the mRNA of [this gene product] [miRTarBase; PMID 23872065]
- hsa-miR-298 targets the mRNA of [this gene product] [miRTarBase; PMID 32353008]
- Small molecules without a cited paper, each acts on [this gene product]: 23663962 [CancerDrugsDB]
- Binding partners, no direction known: CARD9 [InnateDB, Macrophage; PMID 17187069, 24960071]; CASP1 [HINT, InnateDB; PMID 15107016, 18511561]; NDUFA13 [InnateDB, Lit-BM-17, Macrophage; PMID 15753091]; [this gene product] [HINT, InnateDB; PMID 16492792, 19337385]; SUGT1 [HINT, InnateDB; PMID 17420470, 17435760]; TRIM27 [InnateDB, IntAct, Lit-BM-17; PMID 22829933]; VIM [HINT, IntAct, Lit-BM-17; PMID 21699783, 22684479, 27812135]; XIAP [HINT, InnateDB; PMID 19667203, 23818254]

Intercellular roles and location: intracellular, plasma membrane, receptor

Target: NOD2
Identifier: Q9HC29
Protein name: Nucleotide-binding oligomerization domain-containing protein 2